MNXR167817: reaction in the MetaNetX namespace

Reaction: (2S)-methylpentadecanoyl-CoA (MNXM149386) + O2 (MNXM735438) = 2-methyl-(2E)-pentadecenoyl-CoA (MNXM729353) + H2O2 (MNXM732620)
Mass and charge balanced.
Compounds:
- (2S)-methylpentadecanoyl-CoA (MNXM149386; chebi:77257), C37H62N7O17P3S, charge -4, SMILES CCCCCCCCCCCCC[C@H](C)C(=O)SCCNC(=O)CCNC(=O)[C@H](O)C(C)(C)COP(=O)([O-])OP(=O)([O-])OC[C@H]1O[C@@H](N2C=NC3=C2N=CN=C3N)[C@H](O)[C@@H]1OP(=O)([O-])[O-]
- O2 (MNXM735438; chebi:15379), O2, charge 0, SMILES O=O
- 2-methyl-(2E)-pentadecenoyl-CoA (MNXM729353; chebi:77310), C37H60N7O17P3S, charge -4, SMILES CCCCCCCCCCCC/C=C(\C)C(=O)SCCNC(=O)CCNC(=O)[C@H](O)C(C)(C)COP(=O)([O-])OP(=O)([O-])OC[C@H]1O[C@@H](N2C=NC3=C2N=CN=C3N)[C@H](O)[C@@H]1OP(=O)([O-])[O-]
- H2O2 (MNXM732620; chebi:16240), H2O2, charge 0, SMILES [H]OO[H]

The same reaction in each source database:
- Rhea 40471: (2S)-methylpentadecanoyl-CoA + O2 = 2-methyl-(2E)-pentadecenoyl-CoA + H2O2
